purine-binding chemotaxis protein CheW
KEGG ortholog K03408
Symbol: cheW

## Pathways
- Two-component system (map02020)
- Bacterial chemotaxis (map02030)

## Functional classification
- KEGG Orthology (KO) > Brite Hierarchies > Protein families: signaling and cellular processes > Bacterial motility proteins
- Bacterial motility proteins > Flagellar system > Chemotaxis proteins > Two component system proteins

## Genes in model organisms
- Escherichia coli K-12 MG1655: cheW
- Bacillus subtilis subsp. subtilis 168: cheW
- Pseudomonas aeruginosa PAO1: PA0177, PA1463, PA1464
- Synechocystis sp. PCC 6803: slr1043

## Cross-references
- COG: COG0835

## References
- Hanlon DW et al. Sequence and characterization of Bacillus subtilis CheW. J Biol Chem 267:12055-60 (1992) PMID:1601874
- Miller LD et al. Diversity in bacterial chemotactic responses and niche adaptation. Adv Appl Microbiol 66:53-75 (2009) doi:10.1016/S0065-2164(08)00803-4
